# hsa-miR-6821-5p

Organism: Homo sapiens
Source: miRTarBase
Content: experimentally tested microRNA to target interactions; genes are those of the organism named

Weak evidence from HITS-CLIP, PMID 23313552 (2):
SLC1A5 PRKCA

Weak evidence from HITS-CLIP, PMID 23824327 (21):
- EPB41 (erythrocyte membrane protein band 4.1)
- ERO1A (endoplasmic reticulum oxidoreductase 1 alpha)
- GMPS (guanosine monophosphate synthase)
- HUS1 (HUS1 checkpoint clamp component)
- KIF1C (kinesin family member 1C)
- KIF3A (kinesin family member 3A)
- MSANTD4 (Myb/SANT DNA binding domain containing 4 with coiled-coils)
- MYH9 (myosin heavy chain 9)
- OR7D2 (olfactory receptor family 7 subfamily D member 2)
- PDE6B (phosphodiesterase 6B)
- PHKG2 (phosphorylase kinase catalytic subunit gamma 2)
- PI4K2B (phosphatidylinositol 4-kinase type 2 beta)
- RAET1E (retinoic acid early transcript 1E)
- RPL37A (ribosomal protein L37a)
- SELPLG (selectin P ligand)
- TLN1 (talin 1)
- TRAF3IP2 (TRAF3 interacting protein 2)
- UGDH (UDP-glucose 6-dehydrogenase)
- WIPF2 (WAS/WASL interacting protein family member 2)
- XIAP (X-linked inhibitor of apoptosis)
- ZNF124 (zinc finger protein 124)

Weak evidence from HITS-CLIP, PMID 27418678 (3):
- KCNJ5 (potassium inwardly rectifying channel subfamily J member 5)
- ISY1 (ISY1 spliceosome associated protein)
- FOXP1 (forkhead box P1)

Weak evidence from PAR-CLIP, PMID 20371350 (1):
- G6PC1 (glucose-6-phosphatase catalytic subunit 1)

Weak evidence from PAR-CLIP, PMID 21572407 (1):
- ZNF598 (zinc finger protein 598, E3 ubiquitin ligase)

Weak evidence from PAR-CLIP, PMID 23446348 (3):
ANKRD52, SLC2A3, AK4

Weak evidence from PAR-CLIP, PMID 23592263 (2):
NFIC, BKGD

Weak evidence from PAR-CLIP, PMID 26701625 (4):
- LMNB2 (lamin B2)
- NPTXR (neuronal pentraxin receptor)
- PHOSPHO1 (phosphoethanolamine/phosphocholine phosphatase 1)
- SLC7A5 (solute carrier family 7 member 5)

Weak evidence from PAR-CLIP, PMID 27292025 (1):
RAB11B
